A biosynthetic gene cluster
Organism: Alternaria solani (NCBI taxon 48100)
Biosynthetic class: PKS
Locus: AB514562.1
Annotation: completeness unknown, quality questionable.

Genes, in cluster order
- sol6 (BAJ09784.1): P450. predicted role: biosynthetic, additional; domains p450
- sol5 (BAJ09785.1): oxidase/Diels-Alderase. predicted role: biosynthetic, additional
- sol4 (BAJ09786.1): trascription factor
- sol3 (BAJ09787.1): dehydrogenase. predicted role: biosynthetic, additional
- sol2 (BAJ09788.1): O-methyltransferase. predicted role: biosynthetic, additional
- sol1 (BAJ09789.1): polyketide synthase. predicted role: biosynthetic; domain order PKS_KS(Iterative-KS) - PKS_AT - PKS_DH - cMT - PKS_ER - PKS_KR - PKS_PP

References: PMID 20486243, PMID 26342019, PMID 25372118

This cluster makes solanapyrone D (MIBiG BGC0000146).

Compounds
- solanapyrone D: C18H22O4, 302.1518 Da; SMILES [H][C@@]12CCCC[C@@]1([H])[C@@H]([C@H](C)C=C2)C1=CC(OC)=C(C=O)C(=O)O1; database ids npatlas:NPA019901